AMP biosynthesis via de novo pathway in Tropheryma whipplei (strain Twist) (Whipple's bacillus)

Class: Purine metabolism

Sub-pathway: AMP from IMP
Step 1 of 2: Adenylosuccinate synthetase, gene purA (TWT_792), UniProt Q83FF0, EC 6.3.4.4
  IMP + L-aspartate + GTP = N(6)-(1,2-dicarboxyethyl)-AMP + GDP + phosphate + 2 H(+) [RHEA:15753]
  Cofactors: Mg(2+)
  Location: Cytoplasm
  Function: Plays an important role in the de novo pathway of purine nucleotide biosynthesis. Catalyzes the first committed step in the biosynthesis of AMP from IMP.
  Evidence for the pathway: by sequence model
